MNXR196107: malonyl-CoA:feruloyl-CoA malonyltransferase (cyclizing)

Reaction: 3 malonyl-CoA (MNXM1106093) + (E)-feruloyl-CoA (MNXM1369395) + 3 H(+) (MNXM1) = 3 CO2 (MNXM13) + homoeriodictyol chalcone (MNXM5784) + 4 CoA (MNXM727276)
Mass and charge balanced.
Compounds:
- malonyl-CoA (MNXM1106093; chebi:57384), C24H33N7O19P3S, charge -5, SMILES CC(C)(COP(=O)([O-])OP(=O)([O-])OC[C@H]1O[C@@H](N2C=NC3=C2N=CN=C3N)[C@H](O)[C@@H]1OP(=O)([O-])[O-])[C@@H](O)C(=O)NCCC(=O)NCCSC(=O)CC(=O)[O-]
- (E)-feruloyl-CoA (MNXM1369395; chebi:87305), C31H40N7O19P3S, charge -4, SMILES COC1=CC(/C=C/C(=O)SCCNC(=O)CCNC(=O)[C@H](O)C(C)(C)COP(=O)([O-])OP(=O)([O-])OC[C@H]2O[C@@H](N3C=NC4=C3N=CN=C4N)[C@H](O)[C@@H]2OP(=O)([O-])[O-])=CC=C1O
- H(+) (MNXM1; mnx:PROTON), H, charge 1, SMILES [H+]
- CO2 (MNXM13; chebi:16526), CO2, charge 0, SMILES O=C=O
- homoeriodictyol chalcone (MNXM5784; chebi:80485), C16H14O6, charge 0, SMILES COC1=C(O)C=CC(/C=C/C(=O)C2=C(O)C=C(O)C=C2O)=C1
- CoA (MNXM727276; chebi:57287), C21H32N7O16P3S, charge -4, SMILES CC(C)(COP(=O)([O-])OP(=O)([O-])OC[C@H]1O[C@@H](N2C=NC3=C2N=CN=C3N)[C@H](O)[C@@H]1OP(=O)([O-])[O-])[C@@H](O)C(=O)NCCC(=O)NCCS
EC numbers: 2.3.1.74 (chalcone synthase)

The same reaction in each source database:
- KEGG R07989 (malonyl-CoA:feruloyl-CoA malonyltransferase (cyclizing)): Feruloyl-CoA + 3 Malonyl-CoA <=> Homoeriodictyol chalcone + 4 CoA + 3 CO2
- ModelSEED rxn07779 (malonyl-CoA:feruloyl-CoA malonyltransferase (cyclizing); R07989): 2 H+ + 3 Malonyl-CoA + Feruloyl-CoA = 4 CoA + 3 CO2 + Homoeriodictyol chalcone
